GTP
Signalling relations curated in SPIKE. Organism: Homo sapiens.

- Downstream: GTP inhibits (-) DAPK1 by physical interaction. GTP Binding to the ROC domain of DAPk leads to enhanced phosphorylation of Ser308, which negatively regulates DAPk catalytic activity [Carlessi 2011, PMID 21738225]